A human signalling or metabolic network element (an asterisk marks a variant)

## Definition
PCB -> (AHR+ARNT) => (CYP1A1,CYP1B1)

## Steps
1) PCB (3, 3', 4, 4', 5-Pentachlorobiphenyl) activates (AHR+ARNT).
2) (AHR+ARNT) induces expression of (CYP1A1,CYP1B1).

## Perturbants
* C14573 (PCB)  3,3',4,4',5-Pentachlorobiphenyl

## Genes
* AHR; aryl hydrocarbon receptor (GeneID 196)
* ARNT; aryl hydrocarbon receptor nuclear translocator (GeneID 405)
* CYP1A1; cytochrome P450 family 1 subfamily A member 1 (GeneID 1543)
* CYP1B1; cytochrome P450 family 1 subfamily B member 1 (GeneID 1545)

The network described above: PCB to Ahr signaling pathway
KEGG network element N01367, Homo sapiens
Type: Env factor

## Network maps
* Nuclear receptor signaling (cancer) (nt06227)

## Pathways
* Chemical carcinogenesis - receptor activation (hsa05207)

## Diseases
* Breast cancer (H00031)

## References
* L'Heritier F et al. Defining molecular sensors to assess long-term effects of pesticides on carcinogenesis. Int J Mol Sci 15:17148-61 (2014) doi:10.3390/ijms150917148
* Guarnieri T. Aryl Hydrocarbon Receptor Connects Inflammation to Breast Cancer. Int J Mol Sci 21:E5264 (2020) doi:10.3390/ijms21155264
* Smith MT et al. Key Characteristics of Carcinogens as a Basis for Organizing Data on Mechanisms of Carcinogenesis. Environ Health Perspect 124:713-21 (2016) doi:10.1289/ehp.1509912
* Rodgers KM et al. Environmental chemicals and breast cancer: An updated review of epidemiological literature informed by biological mechanisms. Environ Res 160:152-182 (2018) doi:10.1016/j.envres.2017.08.045
